Supplementation of Specific Collagen Peptides Following High-Load Resistance Exercise Upregulates Gene Expression in Pathways Involved in Skeletal Muscle Signal Transduction
Supplementation of Specific Collagen Peptides Following High-Load Resistance Exercise Upregulates Gene Expression in Pathways Involved in Skeletal Muscle Signal Transduction. Christoph Centner, et al. Front Physiol. 2022;13:838004. PMC9037237, F6

KEGG pathway of the MAPK signaling pathway with individual genes at 4 h comparing CP (collagen peptides) and PLA (placebo). Color label indicates genes that are up (red) or down (green) regulated compared to PLA. Dark coloring = p-value equal or below 0.05, light coloring = p-value higher than 0.05.

Candidate Homo sapiens genes, from OCR of the figure and alias matching: TNF, FAS, TRADD, HRAS, SOS1, CDC42, TRAF2, TAB2, ECSIT, HP, DAXX, ARAF, RAF1, MAP2K1, APP, APMAP, CHUK, DUSP2, MKNK2, PPP3CA, NFKB1, ATF4, ELK1, MYC, JUND, ATF2, TP53, MAX, MEF2C, HSPB1, NR4A1, FOS
